MNXR101195: Lysophospholipase L2 (2-acylglycerophosphoglycerol, n-C18:0)

Reaction: sn-glycero-3-phospho-(1'-rac-glycerol) + octadecanoate = 2-Acyl-sn-glycero-3-phosphoglycerol (n-C18:0) + H2O
Not balanced or not checked.
Compounds:
- sn-glycero-3-phospho-(1'-rac-glycerol) (MNXM1106891; chebi:84515), C6H14O8P, charge -1, SMILES O=P([O-])(OCC(O)CO)OC[C@H](O)CO
- octadecanoate (MNXM236; chebi:25629), C18H35O2, charge -1, SMILES CCCCCCCCCCCCCCCCCC(=O)[O-]
- 2-Acyl-sn-glycero-3-phosphoglycerol (n-C18:0) (MNXM729358; biggM:2agpg180)
- H2O (WATER; mnx:WATER), H2O, charge 0, SMILES [H]O[H]

The same reaction in each source database:
- BiGG LPLIPAL2G180 (Lysophospholipase L2 (2-acylglycerophosphoglycerol, n-C18:0)): Glycerophosphoglycerol + H+ + Octadecanoate (n-C18:0) = 2-Acyl-sn-glycero-3-phosphoglycerol (n-C18:0) + H2O H2O
